Organism: Homo sapiens
Assembly: Heterodimer

Components:
RPGR (X-linked retinitis pigmentosa GTPase regulator, UniProt Q92834), 1 copy
RPGRIP1 (X-linked retinitis pigmentosa GTPase regulator-interacting protein 1, UniProt Q96KN7), 1 copy

Disease: Retinitis pigmentosa 3 (RP3) [MIM:300029]: X-linked retinitis pigmentosa (XLRP) is a severe form of inherited retinal degeneration that primarily affects the rod photoreceptors. It typically causes an early-onset night blindness and loss of peripheral vision, often causing patients to become legally blind by the age of 30 to 40 years. In RP3, affected males have a severe phenotype, and carrier females show a wide spectrum of clinical features ranging from completely asymptomatic to severe RP. Mutation in the RPGR gene is believed to account for approximately 70% of XLRP.
Evidence: physical interaction evidence used in manual assertion (ECO:0000353); wwpdb:4QAM
References: PMID 24981858, PMID 37188525, PMID 10958648, PMID 26124960

Complex: RPGR-RPGRIP1 photoreceptor ciliary trafficking complex
Complex Portal accession: CPX-26794
Also called: RPGR-RPGRIP1 ciliary trafficking scaffold complex; RPGR-RPGRIP1 photoreceptor outer segment trafficking complex

Localized to the photoreceptor connecting cilium, the complex functions as a scaffold and regulator of ciliary protein trafficking, ensuring efficient transport of phototransduction proteins between the inner segment (site of protein synthesis) and the outer segment (light-sensitive compartment) of retinal photoreceptors. RPGR acts as a guanine-nucleotide releasing factor for RAB8A (P61006) and RAB37 (Q96AX2). Mutations in RPGR and RPGRIP1 are associated with a spectrum of inherited retinal degenerations, resulting from disruption of a photoreceptor connecting cilium protein interaction network that functions in ciliary trafficking. The disruption impairs the delivery and localization of outer segment proteins, including rhodopsin and other phototransduction components, leading to mislocalization of ciliary cargo, subsequent structural disorganization of the photoreceptor outer segment, and progressive degeneration of rod and cone photoreceptors.

Properties: RPGR contains a structured RCC1-like beta-propeller domain (RLD) homologous to regulator of chromosome condensation 1 and a flexible, intrinsically disordered C-terminal ORF15 region, while RPGRIP1 provides coiled-coil and C-terminal interaction domains that support assembly of ciliary protein networks. The complex is formed through interaction between RPGRIP1's RPGR-interacting domain and RPGR’s RLD, resulting in localization to the photoreceptor connecting cilium.

Gene Ontology: ciliary transition zone (GO:0035869); GTPase regulator activity (GO:0030695); regulation of protein localization to cilium (GO:1903564); photoreceptor outer segment (GO:0001750); visual perception (GO:0007601)